Glycan: (Gal)2 (Glc)1 (Cer)1
KEGG glycan G07662

Properties:
  Mass: 486.4 (Cer)
  Composition: (Gal)2 (Glc)1 (Cer)1

Cross-references:
  CCSD
  GlyTouCan: G21263MC
  JCGGDB: JCGG-STR024543
